Organism: Saccharomyces cerevisiae S288C
EC: 4.3.1.17; 4.3.1.19

Reactions catalysed
L-Serine => Water + Hydrogen Ion + 2-aminoprop-2-enoate

Enzyme or complex: serine deaminase (Catabolic L-serine/threonine dehydratase, CHA1, UniProt P25379)